wendan
Rattus norvegicus, Comparative Toxicogenomics Database, MeSH C528423

Interactions in context:
- 2-(4-morpholinyl)-8-phenyl-4H-1-benzopyran-4-one inhibits the reaction [wendan inhibits the reaction [Doxorubicin results in decreased phosphorylation of AKT1 protein]] (PMID 37217155)
- wendan inhibits the reaction [Doxorubicin results in decreased phosphorylation of AKT1 protein] (PMID 37217155)

Effects on cell and tissue processes:
- wendan inhibits the reaction [Doxorubicin results in decreased cellular metabolic process], in Myocytes, Cardiac, Cell Line (PMID 37217155)
